A human disease entry

[Pathogens]
- Providencia stuartii

This disease is Providencia stuartii infection.
KEGG disease H01345
Category: Bacterial infectious disease

Providencia is a gram-negative urea-metabolizing bacillus that readily incorporates DNA from other bacteria, enabling it to acquire resistance to a broad spectrum of antibiotics. Providencia stuartii is a bacterium normally found in patients with indwelling urinary catheters, where it causes urinary tract infections. These infections may progress to bacteremia.

[Classification]
- Genome-based classification of infectious diseases > Bacterial infections > Infections caused by enterobacteria

[Cross-references]
- MeSH: D011512

[References]
- Clifford RJ et al. Complete genome sequence of Providencia stuartii clinical isolate MRSN 2154. J Bacteriol 194:3736-7 (2012) doi:10.1128/JB.00615-12
